MNXR196808: reaction in the MetaNetX namespace

Reaction: D-glucose + ginsenoside F2 + D-xylose = ginsenoside Rb3 + 2 H2O
Mass and charge balanced.
Compounds:
- D-glucose (MNXM1364061; chebi:4167), C6H12O6, charge 0, SMILES OC[C@H]1OC(O)[C@H](O)[C@@H](O)[C@@H]1O
- ginsenoside F2 (MNXM1371025; seedM:cpd23237), C42H72O13, charge 0, SMILES CC(C)=CCCC(C)(O[C@@H]1O[C@H](CO)[C@@H](O)[C@H](O)[C@H]1O)[C@H]1CC[C@]2(C)[C@@H]1[C@H](O)C[C@H]1[C@@]3(C)CC[C@H](O[C@@H]4O[C@H](CO)[C@@H](O)[C@H](O)[C@H]4O)C(C)(C)[C@@H]3CC[C@]12C
- D-xylose (MNXM169454; chebi:53455), C5H10O5, charge 0, SMILES OC1OC[C@@H](O)[C@H](O)[C@H]1O
- ginsenoside Rb3 (MNXM147112; chebi:77153), C53H90O22, charge 0, SMILES CC(C)=CCC[C@](C)(O[C@@H]1O[C@H](CO[C@@H]2OC[C@@H](O)[C@H](O)[C@H]2O)[C@@H](O)[C@H](O)[C@H]1O)[C@H]1CC[C@]2(C)[C@@H]1[C@H](O)C[C@@H]1[C@@]3(C)CC[C@H](O[C@@H]4O[C@H](CO)[C@@H](O)[C@H](O)[C@H]4O[C@@H]4O[C@H](CO)[C@@H](O)[C@H](O)[C@H]4O)C(C)(C)[C@@H]3CC[C@]12C
- H2O (WATER; mnx:WATER), H2O, charge 0, SMILES [H]O[H]

The same reaction in each source database:
- ModelSEED rxn48257: 2 H2O + ginsenoside Rb3 = D-Glucose + Xylose + ginsenoside F2
